Kinetic measurements of one enzymatic reaction
Arabidopsis thaliana: leucyl aminopeptidase (EC 3.4.11.1), LAP1 (P30184). Source: Leucine aminopeptidase from Arabidopsis thaliana. Molecular evidence for a phylogenetically conserved enzyme of protein turnover in higher plants (PMID 1555602).
  - forward direction; rate law Michaelis-Menten; recombinant; pH 8.5, 30 °C; concentration(L-Leucinyl-p-nitroanilide) 0 to 0.0016 M, Km(L-Leucinyl-p-nitroanilide) 0.0005 M
Bacillus subtilis: bacterial leucyl aminopeptidase (EC 3.4.11.10).
  - forward direction; recombinant; pH 8, 30 °C; kcat 55 s^-1, Km(L-Leucinyl-p-nitroanilide) 0.0036 M, kcat/Km(L-Leucinyl-p-nitroanilide) 1.5e+04 M^-1 s^-1, concentration(L-Leucinyl-p-nitroanilide) 0.0005 to 0.012 M
Escherichia coli: PepB aminopeptidase (EC 3.4.11.23), pepB (P37095). Source: Purification and characterization of aminopeptidase B from Escherichia coli K-12 (PMID 11515538).
  - forward direction; cofactor Mn2+; rate law Michaelis-Menten; recombinant; pH 7.5, 37 °C; kcat 5.117 s^-1, kcat/Km(L-Leucinyl-p-nitroanilide) 1050 M^-1 s^-1, concentration(L-Leucinyl-p-nitroanilide) 0 to 0.001 M, concentration(Mn2+) 0.001 M, Km(L-Leucinyl-p-nitroanilide) 0.0049 M
Homo sapiens: leukotriene-A4 hydrolase (EC 3.3.2.6), LTA4H (P09960). Source: Cloning and characterization of a bifunctional leukotriene A(4) hydrolase from Saccharomyces cerevisiae (PMID 10574934).
  - forward direction; cofactor Zn2+; recombinant; pH 7.5, 22 °C; Km(L-Leucinyl-p-nitroanilide) 0.00015 M, concentration(unknown compound) 0.0028 mg/ml, concentration(L-Leucinyl-p-nitroanilide) 0.000125 to 0.008 M, kcat/Km(L-Leucinyl-p-nitroanilide) 2400 M^-1 s^-1, Vmax 5.167e-06 mol s^-1 g^-1, kcat 0.35 s^-1
  - forward direction; inhibited by Bestatin; cofactor Zn2+
  - forward direction; inhibited by N-Hydroxy-N-(2-(S)-amino-3-(4-benzyloxyphenyl) propyl)-5-carboxypentanamide; cofactor Zn2+
  - forward direction; inhibited by 3-(4-Benzyloxyphenyl)-2-(R)-amino-1-propanethiol; cofactor Zn2+
Homo sapiens: leukotriene-A4 hydrolase (EC 3.3.2.6), LTA4H (P09960). Source: Leukotriene A4 hydrolase: an anion activated peptidase (PMID 1536866).
  - forward direction; tissue leukocyte; rate law Michaelis-Menten; pH 7.6, 22 °C; concentration(L-Leucinyl-p-nitroanilide) 0.00012 to 0.004 M, Km(L-Leucinyl-p-nitroanilide) 0.0003 M, concentration(unknown compound) 0.002 mg/ml, kcat 0.15 s^-1, Vmax 2.167e-06 mol s^-1 g^-1, kcat/Km(L-Leucinyl-p-nitroanilide) 500 M^-1 s^-1
Homo sapiens: cystinyl aminopeptidase (EC 3.4.11.3), LNPEP (Q9UIQ6). Source: Mutational analysis of the active site of human insulin-regulated aminopeptidase (PMID 11121108).
  - forward direction; rate law Michaelis-Menten; recombinant; pH 7.4, 37 °C; Km(L-Leucinyl-p-nitroanilide) 0.000448 ± 4e-05 M, Vmax 8.567e-08 ± 3.667e-09 M s^-1, concentration(unknown compound) 0.025 mg/ml
  - forward direction
Lactococcus lactis subsp. cremoris: enzyme. Source: Purification and characterization of a cell wall peptidase from Lactococcus lactis subsp. cremoris IMN-C12 (PMID 8215377).
  - forward direction
Lactococcus lactis subsp. cremoris: membrane alanyl aminopeptidase (EC 3.4.11.2), pepN (P0C2T8). Source: Purification and Characterization of an Aminopeptidase from Lactococcus lactis subsp. cremoris Wg2 (PMID 16348128).
  - forward direction; rate law Michaelis-Menten; pH 7, 30 °C; Vmax 0.0005 M s^-1 g^-1, Km(L-Leucinyl-p-nitroanilide) 0.00055 M, kcat 45 s^-1
Saccharomyces cerevisiae: leukotriene-A4 hydrolase (EC 3.3.2.6), LAP2 (Q10740). Source: Cloning and characterization of a bifunctional leukotriene A(4) hydrolase from Saccharomyces cerevisiae (PMID 10574934).
  - forward direction; cofactor Zn2+; recombinant; pH 7.5, 22 °C; Vmax 8.667e-06 ± 1.833e-06 mol s^-1 g^-1, concentration(L-Leucinyl-p-nitroanilide) 0.000125 to 0.008 M, kcat/Km(L-Leucinyl-p-nitroanilide) 420 ± 100 M^-1 s^-1, kcat 0.63 s^-1, Km(L-Leucinyl-p-nitroanilide) 0.0015 ± 0.0004 M, concentration(unknown compound) 0.0028 mg/ml
  - forward direction; activated by Leukotriene A4; cofactor Zn2+; recombinant; pH 7.5, 22 °C; kcat/Km(L-Leucinyl-p-nitroanilide) 2400 M^-1 s^-1, concentration(unknown compound) 0.0028 mg/ml, concentration(Leukotriene A4) 7e-05 M, concentration(L-Leucinyl-p-nitroanilide) 0.000125 to 0.008 M, Km(L-Leucinyl-p-nitroanilide) 0.0021 M, Vmax 7.333e-05 mol s^-1 g^-1, kcat 5.2 s^-1
  - forward direction; activated by Cl-; cofactor Zn2+; rate law Activation; recombinant; pH 7.5, 22 °C; concentration(L-Leucinyl-p-nitroanilide) 0.001 M, Activation constant(Cl-) 0.12 M
  - forward direction; activated by Thiocyanate; cofactor Zn2+; rate law Activation; recombinant; pH 7.5, 22 °C; Activation constant(Thiocyanate) 0.028 M, concentration(L-Leucinyl-p-nitroanilide) 0.001 M, concentration(Thiocyanate) 0.025 to 0.1 M
  - forward direction; inhibited by 3-(4-Benzyloxyphenyl)-2-(R)-amino-1-propanethiol; cofactor Zn2+
  - forward direction; inhibited by N-Hydroxy-N-(2-(S)-amino-3-(4-benzyloxyphenyl) propyl)-5-carboxypentanamide; cofactor Zn2+
  - forward direction; inhibited by Bestatin; cofactor Zn2+
Streptomyces griseus: aminopeptidase S (EC 3.4.11.24), SGR_5809 (P80561). Source: Specificity of Streptomyces griseus aminopeptidase and modulation of activity by divalent metal ion binding and substitution (PMID 8444149).
  - forward direction; activated by Ca2+; cofactor Zn2+; rate law Michaelis-Menten; pH 8, 30 °C; Km(L-Leucinyl-p-nitroanilide) 0.000576 ± 2.6e-05 M, concentration(unknown compound) 1.6e-09 M, kcat/Km(L-Leucinyl-p-nitroanilide) 6.8e+05 ± 2.2e+04 M^-1 s^-1, concentration(Ca2+) 0.001 M, concentration(L-Leucinyl-p-nitroanilide) 0.0001 to 0.002 M, concentration(Zn2+) 2.08 ± 0.09 g/mol, kcat 391 ± 24 s^-1
  - forward direction; activated by Ca2+; cofactor Zn2+; rate law Michaelis-Menten; pH 8, 30 °C; kcat/Km(L-Leucinyl-p-nitroanilide) 6.57e+05 ± 6.3e+04 M^-1 s^-1, concentration(L-Leucinyl-p-nitroanilide) 0.0001 to 0.002 M, concentration(Ca2+) 0.001 M, concentration(unknown compound) 1.6e-09 M, concentration(Zn2+) 1.9 mol/mol, Km(L-Leucinyl-p-nitroanilide) 0.000582 ± 7.3e-05 M, kcat 380 ± 29 s^-1
  - forward direction; activated by Ca2+; cofactor Mn2+; rate law Michaelis-Menten; pH 8, 30 °C; concentration(L-Leucinyl-p-nitroanilide) 5e-05 to 0.002 M, Km(L-Leucinyl-p-nitroanilide) 0.00013 ± 1.9e-05 M, concentration(unknown compound) 1.1e-08 M, kcat 33.6 ± 2.2 s^-1, concentration(Ca2+) 0.001 M, concentration(Mn2+) 7 mol/mol, kcat/Km(L-Leucinyl-p-nitroanilide) 2.61e+05 ± 2e+04 M^-1 s^-1
  - forward direction; activated by Ca2+; cofactor Co2+; rate law Michaelis-Menten; pH 8, 30 °C; concentration(Ca2+) 0.001 M, concentration(unknown compound) 1.1e-08 M, Km(L-Leucinyl-p-nitroanilide) 4.6e-05 ± 6e-06 M, concentration(L-Leucinyl-p-nitroanilide) 1e-05 to 0.0001 M, concentration(Co2+) 7 mol/mol, kcat 42.4 ± 4.8 s^-1, kcat/Km(L-Leucinyl-p-nitroanilide) 9.31e+05 ± 4.8e+04 M^-1 s^-1
Treponema denticola: Aminopeptidases (EC 3.4.11). Source: A 52-kDa leucyl aminopeptidase from treponema denticola is a cysteinylglycinase that mediates the second step of glutathione metabolism (PMID 18482986).
  - forward direction; activated by Mn2+; recombinant; pH 7.3, 37 °C; kcat 30 s^-1, kcat/Km(L-Leucinyl-p-nitroanilide) 1.833e+04 M^-1 s^-1, concentration(unknown compound) 0.005 mg/ml, concentration(L-Leucinyl-p-nitroanilide) 0 to 0.006 M, Km(L-Leucinyl-p-nitroanilide) 0.00172 M, concentration(Mn2+) 0.0002 M
  - forward direction; activated by Mn2+; recombinant; pH 8, 37 °C; concentration(Mn2+) 0.0002 M, concentration(L-Leucinyl-p-nitroanilide) 0 to 0.006 M, kcat/Km(L-Leucinyl-p-nitroanilide) 2.333e+04 M^-1 s^-1, kcat 41.67 s^-1, Km(L-Leucinyl-p-nitroanilide) 0.00179 M
Vibrio proteolyticus: bacterial leucyl aminopeptidase (EC 3.4.11.10), Q01693. Source: The catalytic role of glutamate 151 in the leucine aminopeptidase from Aeromonas proteolytica (PMID 15138277).
  - forward direction; cofactor Zn2+; rate law Michaelis-Menten; recombinant; pH 8, 25 °C; specific enz. activity 0.0021 ± 1.667e-05 katal g^-1, Km(L-Leucinyl-p-nitroanilide) 1.43e-05 ± 4e-07 M, kcat 71.33 ± 0.7 s^-1, concentration(Zn2+) 0.0001 M, concentration(L-Leucinyl-p-nitroanilide) 0 to 0.00015 M
Vibrio proteolyticus: bacterial leucyl aminopeptidase (EC 3.4.11.10), Q01693. Source: Kinetic, spectroscopic, and X-ray crystallographic characterization of the functional E151H aminopeptidase from Aeromonas proteolytica (PMID 16142900).
  - forward direction
  - forward direction; recombinant; pH 8.5, 25 °C; Km(L-Leucinyl-p-nitroanilide) 1.64e-05 M, kcat 73 s^-1

Reaction: H2O + L-Leucinyl-p-nitroanilide <-> L-Leucine + 4-Nitroaniline (SABIO-RK)